PX-102
Homo sapiens, Comparative Toxicogenomics Database, MeSH C000628793

PX-102 results in decreased phosphorylation of protein:
- AKT1 (PMID 35267068)

PX-102 results in increased expression of protein:
- BAD (PMID 35267068)

PX-102 results in decreased expression of protein:
- BCL2 (PMID 35267068)

PX-102 results in increased expression of mRNA:
- NR0B2 (PMID 35267068)

Effects on cell and tissue processes:
- 3-(2-(2-tert-butylphenylaminooxalyl)aminopropionylamino)-4-oxo-5-(2,3,5,6-tetrafluorophenoxy)pentanoic acid inhibits the reaction [PX-102 results in increased apoptotic process], in Hepatocytes, Cells, Cultured (PMID 35267068)
- 3-(2-(2-tert-butylphenylaminooxalyl)aminopropionylamino)-4-oxo-5-(2,3,5,6-tetrafluorophenoxy)pentanoic acid inhibits the reaction [PX-102 results in increased apoptotic process], in Hep G2 Cells (PMID 35267068)
- PX-102 results in increased apoptotic process, in Hepatocytes, Cells, Cultured (PMID 35267068)
- PX-102 results in increased apoptotic process, in Hep G2 Cells (PMID 35267068)
- NR0B2 protein affects the reaction [PX-102 results in decreased cellular metabolic process], in Hep G2 Cells (PMID 35267068)
- NR0B2 protein affects the reaction [PX-102 results in decreased cellular metabolic process], in Hepatocytes, Cells, Cultured (PMID 35267068)
- NR1H4 protein affects the reaction [PX-102 results in decreased cellular metabolic process], in Hep G2 Cells (PMID 35267068)
- NR1H4 protein affects the reaction [PX-102 results in decreased cellular metabolic process], in Hepatocytes, Cells, Cultured (PMID 35267068)
- PX-102 results in decreased cellular metabolic process, in Hepatocytes, Cells, Cultured (PMID 35267068)
- PX-102 results in decreased cellular metabolic process, in Hep G2 Cells (PMID 35267068)
- pyridoxal isonicotinoyl hydrazone inhibits the reaction [PX-102 results in decreased cellular metabolic process], in Hepatocytes, Cells, Cultured (PMID 35267068)
- pyridoxal isonicotinoyl hydrazone inhibits the reaction [PX-102 results in decreased cellular metabolic process], in Hep G2 Cells (PMID 35267068)
